DAP3 (death associated protein 3)
Signalling relations curated in SPIKE. Organism: Homo sapiens.

- Downstream: DAP3 activates (+) mit fission [Mukamel 2004, PMID 15175341]
- Downstream: DAP3 activates (+) CYCS by indirect [Berger 2000, PMID 11017876]
- Interacts with: PLCG1 [PMID 17474147]; PIK3R1 [PMID 17474147]; AHSA1 [PMID 17474147]; SLK [PMID 17474147]; NCOA1 [PMID 17474147]; IKBKG (Y2H) [PMID 14743216, 17145710]; CNBP (Y2H) [PMID 17145710, 17353931]; GRB2 [PMID 17474147]; NFKB2 (Y2H) [PMID 14743216, 17145710]; MTTP [PMID 17474147]; NCK1 [PMID 17474147]; ESR2 [PMID 10903152]; AR (IP) [PMID 16713569]